hugan qingzhi
Rattus norvegicus, Comparative Toxicogenomics Database, MeSH C000594496

Interactions in context:
- hugan qingzhi inhibits the reaction [Dietary Fats results in increased expression of ACACA mRNA] (PMID 38216941)
- hugan qingzhi inhibits the reaction [Dietary Fats results in increased expression of ACACA protein] (PMID 38216941)
- hugan qingzhi inhibits the reaction [Dietary Fats results in increased expression of ATF4 mRNA] (PMID 38216941)
- hugan qingzhi inhibits the reaction [Dietary Fats results in increased expression of ATF4 protein] (PMID 38216941)
- hugan qingzhi inhibits the reaction [Dietary Fats results in increased expression of ATF6 mRNA] (PMID 38216941)
- hugan qingzhi inhibits the reaction [Dietary Fats results in increased expression of ATF6 protein] (PMID 38216941)
- hugan qingzhi inhibits the reaction [Dietary Fats results in increased phosphorylation of EIF2AK3 protein] (PMID 38216941)
- hugan qingzhi inhibits the reaction [Dietary Fats results in increased expression of GOT1 protein] (PMID 38216941)
- hugan qingzhi inhibits the reaction [Dietary Fats results in increased expression of GPT protein] (PMID 38216941)
- hugan qingzhi inhibits the reaction [Dietary Fats results in increased expression of HSPA5 protein] (PMID 38216941)
- hugan qingzhi inhibits the reaction [Dietary Fats results in increased expression of IL1B protein] (PMID 38216941)
- hugan qingzhi inhibits the reaction [Dietary Fats results in increased expression of IL6 protein] (PMID 38216941)
- hugan qingzhi inhibits the reaction [Dietary Fats results in increased expression of RELA protein] (PMID 38216941)
- hugan qingzhi inhibits the reaction [Dietary Fats results in increased expression of TNF protein] (PMID 38216941)

Effects on cell and tissue processes:
- hugan qingzhi inhibits the reaction [Dietary Fats results in increased negative regulation of low-density lipoprotein particle clearance], in Blood, Serum (PMID 38216941)
- hugan qingzhi inhibits the reaction [Dietary Fats results in increased positive regulation of high-density lipoprotein particle clearance], in Blood, Serum (PMID 38216941)
- hugan qingzhi inhibits the reaction [Dietary Fats affects regulation of cholesterol metabolic process], in Blood, Serum (PMID 38216941)
